Curated chemical-gene interactions, Comparative Toxicogenomics Database
Organism: Rattus norvegicus

The compound results in increased activity of protein:
- Prkcz (PMID 11978788)

Interactions in context:
- AGT protein results in increased abundance of the compound (PMID 14613874)
- R 59949 inhibits the reaction [the compound results in increased phosphorylation of AKT1 protein] (PMID 15525798)
- 2-(4-amylcinnamoyl)amino-4-chlorobenzoic acid inhibits the reaction [AVP protein results in increased abundance of the compound] (PMID 11356622)
- AVP protein results in increased abundance of the compound (PMID 11356622)
- 1-Butanol inhibits the reaction [EGF protein results in increased abundance of the compound] (PMID 11134345)
- EGF protein results in increased abundance of the compound (PMID 11134345)
- [1-Butanol inhibits the reaction [PLD2 protein results in increased chemical synthesis of the compound]] affects the reaction [PENK protein binds to and results in increased activity of OPRM1 protein] (PMID 14720217)
- 1-Butanol inhibits the reaction [PLD2 protein results in increased chemical synthesis of the compound] (PMID 14720217)

Effects on cell and tissue processes:
- [Rotenone results in increased autophagy of mitochondrion] which affects the localization of the compound, in Brain, Neurons, Cells, Cultured, Mitochondrial Membranes (PMID 24036476)
- [Staurosporine results in increased autophagy of mitochondrion] which affects the localization of the compound, in Brain, Neurons, Cells, Cultured, Mitochondrial Membranes (PMID 24036476)
- [triptolide affects phospholipid metabolic process] which results in decreased abundance of the compound, in Kidney (PMID 32519852)
- [4-(N-methyl-N-nitrosamino)-1-(3-pyridyl)-1-butanone results in increased positive regulation of phospholipase A2 activity] which results in decreased abundance of the compound, in Lung (PMID 24835565)
- [N'-nitrosonornicotine results in increased positive regulation of phospholipase A2 activity] which results in decreased abundance of the compound, in Lung (PMID 24835565)

Compound: Phosphatidic Acids (MeSH D010712)
